Curated chemical-gene interactions, Comparative Toxicogenomics Database
Organism: Homo sapiens

The compound results in increased expression of mRNA:
- AHRR, CYP1A1, CYP1B1 (PMID 24472611)
- TIPARP (PMID 29738842)

The compound results in increased activity of protein:
- AHR (PMID 25654323)

The compound results in increased expression of protein:
- CYP1A1 (PMID 19447902)

Interactions in context:
- AHR mRNA affects the susceptibility to the compound (PMID 19447902)

Compound: 1,2,3,7,8-pentachlorodibenzo-p-dioxin (MeSH C051452)
